Clitidine
KEGG compound C19977
Also called: Chrytidine

[Properties]
Formula: C11H14N2O6
Exact mass: 270.0852
Mol weight: 270.24

[Classification]
Natural toxins > Fungal toxins > Mushroom toxins > Others

[Cross-references]
CAS: 63592-84-7
PubChem: 135626443
ChEBI: 133925
